Reaction: 2 H(+) (MNXM1) + triacontanoate (MNXM61353) + NADPH (MNXM738702) = NADP(+) (MNXM5) + triacontanal (MNXM87693) + H2O (WATER)
Mass and charge balanced.

The same reaction in each source database:
- ModelSEED: H2O + NADP + triacontanal = NADPH + 2 H+ + melissate

Names: aldehyde dehydrogenase [NAD(P)+]; ALDEHYDE-DEHYDROGENASE-NADORNOP+-RXN.c.metaexp.CPD-7837_CPD-7888_NADP_NADPH; ALDH; aldehyde:NAD(P)+ oxidoreductase; aldehyde dehydrogenase [NAD(P)(+)]
EC numbers: 1.2.1.5 (aldehyde dehydrogenase [NAD(P)(+)])
Source identifiers: ModelSEED rxn36532
MetaNetX MNXR181846
